Glutathione biosynthesis in Bordetella parapertussis (strain 12822 / ATCC BAA-587 / NCTC 13253)

Class: Sulfur metabolism

Sub-pathway: glutathione from L-cysteine and L-glutamate
Step 1 of 2: Glutamate--cysteine ligase, gene gshA (BPP4089), UniProt Q7W3F2, EC 6.3.2.2
  L-cysteine + L-glutamate + ATP = gamma-L-glutamyl-L-cysteine + ADP + phosphate + H(+) [RHEA:13285]
  Evidence for the pathway: by sequence model
Step 2 of 2: Glutathione synthetase, gene gshB (BPP1965), UniProt Q7W910, EC 6.3.2.3
  gamma-L-glutamyl-L-cysteine + glycine + ATP = glutathione + ADP + phosphate + H(+) [RHEA:13557]
  Cofactors: Mg(2+), Mn(2+)
  Evidence for the pathway: by sequence model
